MNXR118182: reaction in the MetaNetX namespace

Reaction: NH4(+) (MNXM729302) + O2 (MNXM735438) + 2 e(-) (MNXM861) = hydroxylamine (MNXM730229) + H2O (WATER)
Not balanced or not checked.
Compounds:
- NH4(+) (MNXM729302; chebi:28938), H4N, charge 1, SMILES [H][N+]([H])([H])[H]
- O2 (MNXM735438; chebi:15379), O2, charge 0, SMILES O=O
- e(-) (MNXM861; chebi:10545)
- hydroxylamine (MNXM730229; chebi:15429), H3NO, charge 0, SMILES [H]ON([H])[H]
- H2O (WATER; mnx:WATER), H2O, charge 0, SMILES [H]O[H]

The same reaction in each source database:
- MetaCyc RXN-13582: ammonium + dioxygen + H+ + 2 E- => hydroxylamine + H2O
- MetaCyc RXN-15862: ammonia + dioxygen + 2 H+ + 2 E- => hydroxylamine + H2O
- ModelSEED rxn47404: O2 + NH3 + H+ + 2 e- = H2O + Hydroxylamine
- ModelSEED rxn47597: O2 + NH3 + H+ + 2 e- = H2O + Hydroxylamine
